# Pnliprp2, pancreatic lipase-related protein 2 (Rattus norvegicus)

Lipid-related gene in the LIPID MAPS Proteome Database (LMP012902). Gene ID 117554. UniProt P54318.

Alternate names: pancreatic lipase-related protein 2; PL-RP2; galactolipase; secretory glycoprotein GP-3;
Map Location: 1q55
EC Number: 3.1.1.26
Summary: major digestive lipase of pancreas [RGD, Feb 2006]
Catalytic Activity: 1,2-diacyl-3-beta-D-galactosyl-sn-glycerol + 2 H(2)O = 3-beta-D-galactosyl-sn-glycerol + 2 carboxylates
Catalytic Activity: Triacylglycerol + H(2)O = diacylglycerol + a carboxylate
Function: Lipase with broad substrate specificity. Can hydrolyze both phospholipids and galactolipids. Shows a preference for 1,2- didodecanoylphosphatidylethanolamine and 1,2- didodecanoylphosphatidylglycerol, and has low activity towards 1,2-didodecanoylphosphatidylcholine (in vitro)
Similarity: Belongs to the AB hydrolase superfamily. Lipase family
Similarity: Contains 1 PLAT domain. {ECO:0000255 PROSITE- ProRule:PRU00152}.
Subcellular Location: Secreted. Membrane.
Tissue Specificity: Pancreatic secretory (zymogen) granule.
KEGG pathways: Acylglycerol degradation; Fat digestion and absorption; Glycerolipid metabolism; Metabolic pathways; Pancreatic secretion
GO function: acylglycerol lipase activity (ISS); calcium ion binding (ISS); galactolipase activity (IDA); lipase activity (IDA); phospholipase activity (IDA); triglyceride lipase activity (IDA)
GO process: galactolipid catabolic process (IDA); phospholipid catabolic process (ISS); post-embryonic development (IEP); response to food (IEP); response to glucocorticoid (IEP); response to lipid (IEP); response to peptide hormone (IEP)
GO component: extracellular space (IDA); zymogen granule membrane (IDA)
Domains: Alpha/Beta hydrolase fold; Lipase, N-terminal; Lipase/lipooxygenase, PLAT/LH2; Lipoprotein_lipase_LIPH; PLAT/LH2 domain; Pancreatic lipase; Triacylglycerol lipase family